Isoprenaline B1-Adrenergic Cardiac Muscle Contraction Action Pathway (SMP0122740, PW124068)

Organism: Homo sapiens
Category: Drug Action

Description
Isoprenaline (also called isoproterenol) is a non-selective beta-adrenergic agonist. It is administered via IV or oral inhalation and is used to treat conditions including mild or transient episodes of heart block that do not require pacing, serious episodes of heart block and Adams-Stokes attacks (except when caused by ventricular tachycardia or fibrillation), cardiac arrest until electric shock or pacemaker therapy is available, bronchospasm occurring during anesthesia, and as an adjunct to in the treatment of hypovolemic and septic shock, low cardiac output states, congestive heart failure, and cardiogenic shock. The actions of isoprenaline are mostly observed in heart muscle, where it binds to beta-1 adrenergic receptors, and smooth muscle (bronchi, blood vessel, GI tract and uterus), where it exerts it’s effects via beta-2 adrenergic receptors. In the heart, isoprenaline binds to and activates the beta-1 adrenergic receptor, which is coupled to the G-protein signaling cascade. Activation of the receptor activates the signaling cascade which leads to activated protein kinase. Protein kinase activates calcium channels in the membrane, causing them to open and allow Ca2+ to enter the cell. Due to this effect, there is high concentration of Ca2+ in the cell. Ca2+ activates the ryanodine receptor on the sarcoplasmic reticulum, which transports Ca2+ from the sarcoplasmic reticulum into the cytosol. the high concentration of Ca2+ in the cytosol binds to troponin to cause muscle contraction. The high concentration of Ca2+ means that more Ca2+ binds to troponin, increasing inotropy. In non-cardiac myocytes, an increase in intracellular Ca2+ increases the slop of phase 4 of the action potential. The threshold is reached faster, therefore, the heart rate is increased. In the smooth muscle, Ca2+-calmodulin complex activates myosin-LC kinase which activates myosin-LC. The activated myosin-LC causes contraction. Isoprenaline binds to and activates beta-2 adrenergic receptor, activating the G-protein signaling cascade. The G-protein signaling cascade produces cAMP, which inhibits myosin-LC kinase. This prevents the activation of myosin-LC and as a result, decreases smooth muscle contraction. Possible side effects from taking isoprenaline include headache, dizziness, upset stomach, flushing, fatigue, nervousness, angina, hypotension, hypertension, palpitations, ventricular arrhythmia, tachycardia, adams-stokes syndrome, dyspnea, edema, blurred vision, nausea, vomiting, tremor, weakness.

Proteins
Tropomyosin alpha-1 chain (TPM1, P09493); Tropomyosin beta chain (TPM2, P07951); Beta-1 adrenergic receptor (ADRB1, P08588); cAMP-dependent protein kinase type I-alpha regulatory subunit (PRKAR1A, P10644); Ryanodine receptor 2 (RYR2, Q92736); Sodium/calcium exchanger 1 (SLC8A1, P32418); Sarcoplasmic/endoplasmic reticulum calcium ATPase 2 (ATP2A2, P16615); cAMP-dependent protein kinase catalytic subunit alpha (PRKACA, P17612)

Compounds and other labels in the diagram
Adenosine diphosphate; Adenosine triphosphate; Calcium; Isoproterenol; Phosphate; Sodium; Troponin; Water

References
PMID 10441323, PMID 10441324, PMID 2844796, PMID 1374913, PMID 11241183, PMID 14702039, PMID 15046072, PMID 8809036